putrescine degradation III (MetaCyc pathway; reactions matched in BKMS-react)

- 4-acetamidobutyrate deacetylase (EC 3.5.1.63): 4-acetamidobutanoate + H2O = acetate + 4-aminobutanoate
   note: natural substrates
   ids: KEGG R01987; MetaCyc RXN-36; BRENDA BR29513
- aminobutyraldehyde dehydrogenase (EC 1.2.1.19) [Homo sapiens ALDH1A1, ALDH9A1, ALDH2; Mus musculus Aldh1a1, Aldh9a1, Aldh2; Escherichia coli K-12 patD, puuC; Arabidopsis thaliana ALDH10A8, ALDH10A9]; aldehyde dehydrogenase (NAD+) (EC 1.2.1.3) [Homo sapiens ALDH1A1, ALDH1B1, ALDH3A2, ALDH3B2, ALDH7A1, ALDH9A1, ALDH2; Mus musculus Aldh1a1, Aldh1a7, Aldh1b1, Aldh3a2, Aldh3b2, Aldh3b3, Aldh7a1, Aldh9a1, Aldh2; Saccharomyces cerevisiae S288C ALD2, ALD3, HFD1; Arabidopsis thaliana ALDH22A1, ALDH2B4, ALDH2B7, ALDH2C4, ALDH3F1, ALDH3H1, ALDH3I1, ALDH7B4; Bacillus subtilis subsp. subtilis str. 168 ywdH, aldX, dhaS, aldY]: N-acetyl-4-aminobutyraldehyde + NAD+ + H2O = N-acetyl-4-aminobutyrate + NADH
   note: natural substrates
   ids: KEGG R05050; MetaCyc RXN-37; SABIO-RK 4679; BRENDA BS231538
- diamine N-acetyltransferase (EC 2.3.1.57) [Homo sapiens KAT2B, SAT1, SAT2; Mus musculus Kat2b, Sat1, Sat2; Escherichia coli K-12 speG; Bacillus subtilis subsp. subtilis str. 168 bltD, paiA]: acetyl-CoA + putrescine = CoA + N-acetylputrescine
   note: natural substrates
   ids: KEGG R01154; MetaCyc RXN-0; BRENDA BS321081
- putrescine oxidase (EC 1.4.3.10); monoamine oxidase (EC 1.4.3.4) [Homo sapiens MAOA, MAOB; Mus musculus Maoa, Maob]: N-acetylputrescine + O2 + H2O = N4-acetylaminobutanal + NH3 + H2O2
   note: natural substrates
   ids: KEGG R04025; MetaCyc RXN-1; BRENDA BS260744
Gene names in square brackets are Swiss-Prot proteins with that EC number.